# L-demethylnoviosyl transferase
KEGG ortholog K12711
Symbol: novM, cloM, couM
EC: 2.4.1.302

[Reactions catalysed]
Coumermic acid + 2 dTDP-5-dimethyl-L-lyxose + 2 S-Adenosyl-L-methionine <=> Coumermycin D + 2 dTDP + 2 S-Adenosyl-L-homocysteine (R06767)
Novobiocic acid + dTDP-5-dimethyl-L-lyxose <=> Demethyldecarbamoylnovobiocin + dTDP (R06770)
Chlorobiocic acid + dTDP-5-dimethyl-L-lyxose <=> Novclobiocin 105 + dTDP (R06773)

[Pathways]
Novobiocin biosynthesis (map00401)
Metabolic pathways (map01100)
Biosynthesis of secondary metabolites (map01110)

[Functional classification]
Enzymes > 2. Transferases > 2.4  Glycosyltransferases > 2.4.1  Hexosyltransferases > 2.4.1.302  L-demethylnoviosyl transferase

[Cross-references]
CAZy: GT1

[References]
Steffensky M et al. Identification of the novobiocin biosynthetic gene cluster of Streptomyces spheroides NCIB 11891. Antimicrob Agents Chemother 44:1214-22 (2000) doi:10.1128/AAC.44.5.1214-1222.2000
Pojer F et al. Molecular cloning and sequence analysis of the clorobiocin biosynthetic gene cluster: new insights into the biosynthesis of aminocoumarin antibiotics. Microbiology 148:3901-11 (2002) doi:10.1099/00221287-148-12-3901
Freel Meyers CL et al. Assembly of dimeric variants of coumermycins by tandem action of the four biosynthetic enzymes CouL, CouM, CouP, and NovN. Biochemistry 43:15022-36 (2004) doi:10.1021/bi048457z
